Caption: A simplified version of the insulin signaling pathway. Insulin or insulin-like growth factor (IGF) binds to the insulin/IGF receptor causing autophosphorylation and activation. This leads to activation of phosphoinositide-3-kinase (PI3kinase), and the end result is to phosphorylate and activate Akt and phosphorylate and deactivate glycogen synthase kinase-3 (GSK-3). Active GSK-3 deactivates glycogen synthase and eukaryotic initiation factor 2B (eIF2B) and activates insulin receptor substrate-1 (IRS-1; an inhibitor of the insulin receptor). PIP3, phosphoinositide 3,4,5-tris-phosphate; PKC, protein kinase C (adapted and modified with permission from Gould and Manji).
Paper: Antipsychotic drug mechanisms: links between therapeutic effects, metabolic side effects and the insulin signaling pathway. RR Girgis, et al. Mol Psychiatry. ;13(10):918-929. PMC3618283, F1
Pathway figure: Simplified version of the insulin signaling pathway
